MNXR101649: Mannosyl-oligosaccharide 1,2-alpha-mannosidase, Golgi apparatus

Reaction: D-mannose + (alpha-D-mannosyl)6-beta-D-mannosyl-diacetylchitobiosyl-L-asparagine (protein) = (alpha-D-mannosyl)7-beta-D-mannosyl-diacetylchitobiosyl-L-asparagine, isoform A (protein) + H2O
Not balanced or not checked.
Compounds:
- D-mannose (MNXM1364107; chebi:4208), C6H12O6, charge 0, SMILES OC[C@H]1OC(O)[C@@H](O)[C@@H](O)[C@@H]1O
- (alpha-D-mannosyl)6-beta-D-mannosyl-diacetylchitobiosyl-L-asparagine (protein) (MNXM6537; biggM:m6masnC)
- (alpha-D-mannosyl)7-beta-D-mannosyl-diacetylchitobiosyl-L-asparagine, isoform A (protein) (MNXM5382; biggM:m7masnA)
- H2O (WATER; mnx:WATER), H2O, charge 0, SMILES [H]O[H]

The same reaction in each source database:
- BiGG MM7Cag (Mannosyl-oligosaccharide 1,2-alpha-mannosidase, Golgi apparatus): (alpha-D-mannosyl)6-beta-D-mannosyl-diacetylchitobiosyl-L-asparagine (protein) + D-Mannose = H2O H2O + (alpha-D-mannosyl)7-beta-D-mannosyl-diacetylchitobiosyl-L-asparagine, isoform A (protein)
